Ligand: TIMP1+MMP9
Organism: Homo sapiens

Receptors in cell-cell communication lists:
1. LRP1 (Prolow-density lipoprotein receptor-related protein 1): listed by ICELLNET v2; PMID 11279011